Summary schematic of proposed mechanism
Acute activation of Gq-signaling in islet macrophages inhibits β-cell insulin secretion through AMPK-sphingolipid axis. Simran Singh, et al. bioRxiv. 2025 Oct 30;NA(NA). PMC12636625, F8

Activation of Gq signaling in macrophages through the GqD/GPR18 pathway, increased phosphorylation of AMPK leading to the stimulation and release of sphingolipids and their derivatives into the extracellular environment. These bioactive sphingolipids act as signaling molecules that enter pancreatic β-cells via the CD36 transporter, where they inhibit insulin secretion through alternative intracellular signaling cascades
